Pathway figure: Anticancer activity of mistletoe
Paper: Biological activity of mistletoe: in vitro and in vivo studies and mechanisms of action. Anna Szurpnicka, et al. Arch Pharm Res. 2020;43(6):593-629. PMC7340679, F1
Possible Homo sapiens genes, matched automatically to the figure's text: BID, BCL2, MCL1, CCND1, CDK4, CDK2, XIAP

Caption: Mechanism of anticancer activity of mistletoe. Mistletoe targets two important signalling pathways, PI3K/AKT and MAPK. PI3K/AKT pathway is responsible for growth and survival of cancer cells. Mistletoe induces apoptosis by inhibition of AKT phosphorylation. MAPK pathway is mediated by ERK, p38 and JNK. Mistletoe enhances p38 and JNK1 activation and reduces ERK leading to apoptosis and cell cycle arrest of cancer cells. a Mistletoe downregulates cyclins (CCND1, CCNE, CCNA) and cyclin-dependent protein kinases (CDK4, CDK2) inhibiting cell cycle. b Mistletoe upregulates proapoptotic proteins (Bax) and downregulates inhibitors of apoptosis (IAPs) such as BCL2, BCL2L1, MCL1, XIAP. Furthermore, mistletoe leads to release of cytochrome c and activation of caspases resulting in apoptosis
